Pathway: fatty acid biosynthesis
Organism: Vibrio parahaemolyticus serotype O3:K6 (strain RIMD 2210633)

Class: Lipid metabolism

Member: Acyl carrier protein, gene acpP (VP2053), UniProt P0A2W2
  Location: Cytoplasm
  Function: Carrier of the growing fatty acid chain in fatty acid biosynthesis.
  Evidence for the pathway: by sequence model
Member: 3-hydroxydecanoyl-[acyl-carrier-protein] dehydratase, gene fabA (VP1591), UniProt Q87PC5, EC 4.2.1.59, 5.3.3.14
  a (3R)-hydroxyacyl-[ACP] = a (2E)-enoyl-[ACP] + H2O [RHEA:13097]
  (3R)-hydroxydecanoyl-[ACP] = (2E)-decenoyl-[ACP] + H2O [RHEA:41860]
  (2E)-decenoyl-[ACP] = (3Z)-decenoyl-[ACP] [RHEA:23568]
  Location: Cytoplasm
  Function: Necessary for the introduction of cis unsaturation into fatty acids. Catalyzes the dehydration of (3R)-3-hydroxydecanoyl-ACP to E-(2)-decenoyl-ACP and then its isomerization to Z-(3)-decenoyl-ACP. Can catalyze the dehydratase reaction for beta-hydroxyacyl-ACPs with saturated chain lengths up to 16:0, being most active on intermediate chain length.
  Evidence for the pathway: by sequence model
Member: Beta-ketoacyl-[acyl-carrier-protein] synthase III 1, gene fabH1 (VP2056), UniProt Q87N20, EC 2.3.1.180
  malonyl-[ACP] + acetyl-CoA + H(+) = 3-oxobutanoyl-[ACP] + CO2 + CoA [RHEA:12080]
  Location: Cytoplasm
  Function: Catalyzes the condensation reaction of fatty acid synthesis by the addition to an acyl acceptor of two carbons from malonyl-ACP. Catalyzes the first condensation reaction which initiates fatty acid synthesis and may therefore play a role in governing the total rate of fatty acid production. Possesses both acetoacetyl-ACP synthase and acetyl transacylase activities. Its substrate specificity determines the biosynthesis of branched-chain and/or straight-chain of fatty acids.
  Evidence for the pathway: by sequence model
Member: Beta-ketoacyl-[acyl-carrier-protein] synthase III 2, gene fabH2 (VPA0971), UniProt Q87HJ2, EC 2.3.1.180
  malonyl-[ACP] + acetyl-CoA + H(+) = 3-oxobutanoyl-[ACP] + CO2 + CoA [RHEA:12080]
  Location: Cytoplasm
  Evidence for the pathway: by sequence model
Member: Enoyl-[acyl-carrier-protein] reductase [NADH] 1, gene fabV1 (VP1231), UniProt Q87QB9, EC 1.3.1.9
  a 2,3-saturated acyl-[ACP] + NAD(+) = a (2E)-enoyl-[ACP] + NADH + H(+) [RHEA:10240]
  Function: Involved in the final reduction of the elongation cycle of fatty acid synthesis (FAS II). Catalyzes the reduction of a carbon-carbon double bond in an enoyl moiety that is covalently linked to an acyl carrier protein (ACP).
  Evidence for the pathway: by sequence model
Member: Enoyl-[acyl-carrier-protein] reductase [NADH] 2, gene fabV2 (VPA0870), UniProt Q87HT6, EC 1.3.1.9
  a 2,3-saturated acyl-[ACP] + NAD(+) = a (2E)-enoyl-[ACP] + NADH + H(+) [RHEA:10240]
  Evidence for the pathway: by sequence model
